Relations of Homo sapiens N-methylthiourea in Comparative Toxicogenomics Database, through Pathway Commons

N-methylthiourea is produced from methimazole.